A biosynthetic gene cluster
Organism: Cladonia metacorallifera KoLRI002260 (NCBI taxon 1400770)
Biosynthetic class: PKS, Type I (ketide length 6)
Locus: KI911112.1, positions 100436-126827. Evidence linking the locus to the compound: Gene expression correlated with compound production [doi:10.1371/journal.pone.0287559]
Annotation: completeness complete, quality high, entry retired (validation failed).

References: doi:10.1371/journal.pone.0287559, doi:10.3390/jof7080601, doi:10.1016/s0031-9422(96)00495-5

This cluster makes cristazarin (MIBiG BGC0002874).

Compounds
- cristazarin: also called 3-ethyl-2,5,8-trihydroxy-7-methoxy-1,4-naphthoquinone; C13H12O6, 264.0634 Da; class Naphthalene polyketide; SMILES CCC1=C(C2=C(C(=C1O)O)C(=O)C(=CC2=O)OC)O; bioactivity: anticancer at 18.2 µg/mL; structure evidence: NMR [doi:10.3390/jof7080601, doi:10.1016/s0031-9422(96)00495-5]; database ids pubchem:12009385